# DLX6 (distal-less homeobox 6)

Organism: Homo sapiens
Source: CollecTRI
Content: signed transcription factor to target gene interactions collected from curated and text-mined resources

Targets with no sign in the literature, counted as activated by default (2):
- DLX5 (distal-less homeobox 5): ExTRI; PMID 18326838, 20702565
- RASSF1 (Ras association domain family member 1): ExTRI; PMID 17029216
